Curated chemical-gene interactions, Comparative Toxicogenomics Database
Organism: Homo sapiens

The compound results in decreased expression of mRNA:
- EPAS1, HIF1A, TNF, VEGFA (PMID 33219891)

The compound results in decreased expression of protein:
- EPAS1, HIF1A (PMID 33219891)

Interactions in context:
- the compound inhibits the reaction [Simvastatin results in increased expression of PON1 mRNA] (PMID 14500290)

Effects on cell and tissue processes:
- [geraniol affects acetate metabolic process] which results in increased chemical synthesis of the compound, in Hep G2 Cells (PMID 23668785)
- [[geraniol affects acetate metabolic process] which results in increased negative regulation of cholesterol biosynthetic process] which results in increased abundance of the compound, in Hep G2 Cells (PMID 16462894)
- the compound results in increased apoptotic process, in Kidney, Cell Line, Tumor (PMID 33219891)
- the compound results in decreased cellular metabolic process, in Kidney, Cell Line, Tumor (PMID 33219891)
- the compound results in increased cellular response to DNA damage stimulus, in Kidney, Cell Line, Tumor (PMID 33219891)
- the compound results in decreased DNA-templated transcription, in Kidney, Cell Line, Tumor (PMID 33219891)
- the compound results in increased micronucleus organization, in Kidney, Cell Line, Tumor (PMID 33219891)
- [geraniol affects regulation of lipid biosynthetic process] which results in increased chemical synthesis of the compound, in Hep G2 Cells (PMID 21735455)
- Simvastatin inhibits the reaction [[geraniol affects regulation of lipid biosynthetic process] which results in increased chemical synthesis of the compound], in Hep G2 Cells (PMID 21735455)
- the compound results in decreased wound healing, spreading of cells, in Kidney, Cell Line, Tumor (PMID 33219891)

Compound: Squalene (MeSH D013185)
